gpc3 (ZFIN:ZDB-GENE-031212-1)
Organism: Danio rerio
Type: Gene Ontology causal activity model

Annotated activities:
- gpc3 acts causally upstream of or within cell migration involved in gastrulation [mutant phenotype: PMID 14610063]
- gpc3 acts causally upstream of or within negative regulation of canonical Wnt signaling pathway [genetic interaction: PMID 22669824]